Tnc (MGI:MGI:101922)
GO-CAM causal activity model. Organism: Mus musculus.

Annotated activities:
- Tnc has fibronectin binding [GO_REF:0000008]
- Tnc acts causally upstream of or within positive regulation of cell population proliferation [PMID 19690384]
- Tnc acts causally upstream of or within prostate gland epithelium morphogenesis [PMID 18950615]
- Tnc acts causally upstream of or within mesenchymal-epithelial cell signaling (part of prostate gland development (occurs in prostate gland smooth muscle)) [PMID 18950615]
- Tnc acts causally upstream of or within mesenchymal-epithelial cell signaling (part of prostate gland development (occurs in prostate epithelium)) [PMID 18950615]
- Tnc acts causally upstream of or within neuromuscular junction development [PMID 9593587]
- Tnc acts causally upstream of or within positive regulation of gene expression [PMID 19690384]
- Tnc acts causally upstream of or within peripheral nervous system axon regeneration (occurs in neuron; occurs in facial nerve) [PMID 16262655]
- Tnc has syndecan binding [PMID 8769660]
Other statements:
- Tnc (located in basement membrane (part of epithelial cell; part of spleen)) [PMID 7687262]
- Tnc (located in basement membrane (part of prostate duct)) [PMID 18950615]
- Tnc (located in basement membrane (part of thymus; part of epithelial cell)) [PMID 7687262]
- Tnc (located in basement membrane) [PMID 9013311]
- Tnc (located in extracellular region) [PMID 8856503]
- Tnc (located in interstitial matrix (part of metanephros)) [PMID 11767049]